MNXR187376: reaction in the MetaNetX namespace

Reaction: (E)-4-coumaroyl-CoA + Anthocyanidin-3-O-beta-D-glucosides = CoA + Anthocyanidin-cinnamoyl-glucosides
Mass and charge balanced.
Compounds:
- (E)-4-coumaroyl-CoA (MNXM1363816; chebi:85008), C30H38N7O18P3S, charge -4, SMILES CC(C)(COP(=O)([O-])OP(=O)([O-])OC[C@H]1O[C@@H](N2C=NC3=C2N=CN=C3N)[C@H](O)[C@@H]1OP(=O)([O-])[O-])[C@@H](O)C(=O)NCCC(=O)NCCSC(=O)/C=C/C1=CC=C(O)C=C1
- Anthocyanidin-3-O-beta-D-glucosides (MNXM491515; seedM:cpd22373), C21H12O7*9, charge 1, SMILES [*]C1=C([*])C([*])=C(C2=[O+]C3=C([*])C([*])=C([*])C([*])=C3C=C2O[C@@H]2O[C@H](CO)[C@@H](O)[C@H](O)[C@H]2O)C([*])=C1[*]
- CoA (MNXM727276; chebi:57287), C21H32N7O16P3S, charge -4, SMILES CC(C)(COP(=O)([O-])OP(=O)([O-])OC[C@H]1O[C@@H](N2C=NC3=C2N=CN=C3N)[C@H](O)[C@@H]1OP(=O)([O-])[O-])[C@@H](O)C(=O)NCCC(=O)NCCS
- Anthocyanidin-cinnamoyl-glucosides (MNXM744211; seedM:cpd36309), C30H18O9*9, charge 1, SMILES [*]C1=C([*])C([*])=C(C2=[O+]C3=C([*])C([*])=C([*])C([*])=C3C=C2O[C@@H]2O[C@H](COC(=O)/C=C/C3=CC=C(O)C=C3)[C@@H](O)[C@H](O)[C@H]2O)C([*])=C1[*]

The same reaction in each source database:
- ModelSEED rxn47301: 4-Coumaroyl-CoA + Anthocyanidin-3-O-beta-D-glucosides = CoA + Anthocyanidin-cinnamoyl-glucosides
